Model depicting the effects of ZIKV infection on cell cycle progression in hNPCs
Zika Virus Infection Induces DNA Damage Response in Human Neural Progenitors That Enhances Viral Replication. Christy Hammack, et al. J Virol. 2019 Oct 15;93(20):e00638-19. PMC6798117, F9

Model depicting the effects of ZIKV infection on cell cycle progression in hNPCs. In this study, we demonstrate that ZIKV infection of neural progenitors causes DNA double-strand breaks (DSBs) and suppresses activation of the ATR/Chk1 signaling pathway, resulting in induction of the DNA damage response (DDR) via the ATM/Chk2 signaling pathway. Activation of ATM and the subsequent Chk2-mediated signaling cascade leads to the phosphorylation of the DNA damage repair proteins H2A.X and 53BP1 and degradation of the S-phase regulatory and effector proteins CDC25A, cyclin A, and cyclin E, culminating in an S-phase arrest environment that fosters productive ZIKV replication.

Possible Homo sapiens genes, matched automatically to the figure's text: ATM, ATR, CDC25A
